pyruvate carboxylase

Organism: Saccharomyces cerevisiae S288C

Reactions catalysed
Adenosine triphosphate + Pyruvic acid + Hydrogen carbonate <=> Adenosine diphosphate + Phosphate + Oxalacetic acid

Subunits
pyruvate carboxylase 2 (PYC2, UniProt P32327), EC 6.4.1.1. Pyruvate carboxylase catalyzes a 2-step reaction, involving the ATP-dependent carboxylation of the covalently attached biotin in the first step and the transfer of the carboxyl group to pyruvate in the second.
pyruvate carboxylase 1 (PYC1, UniProt P11154), EC 6.4.1.1. Pyruvate carboxylase catalyzes a 2-step reaction, involving the ATP-dependent carboxylation of the covalently attached biotin in the first step and the transfer of the carboxyl group to pyruvate in the second.